Drug: Ketamine (INN)
KEGG drug D08098
Also called: Tekam (TN)

[Properties]
Formula: C13H16ClNO
Exact mass: 237.0920
Mol weight: 237.72

[Efficacy]
Anesthetic (intravenous), NMDA receptor antagonist

[Pathways of the targets]
Calcium signaling pathway (hsa04020)
Neuroactive ligand-receptor interaction (hsa04080)
Glutamatergic synapse (hsa04724)

[Class]
Neuropsychiatric agent
DG02030  Anesthetics
DG02027  General anesthetics
DG01498  NMDA receptor antagonist

[Classification]
Anatomical Therapeutic Chemical (ATC) classification > N NERVOUS SYSTEM > N01 ANESTHETICS > N01A ANESTHETICS, GENERAL > N01AX Other general anesthetics > N01AX03 Ketamine
Drug groups > Neuropsychiatric agent > DG02030  Anesthetics > DG02027  General anesthetics > DG00796  Ketamine
Drug groups > Neuropsychiatric agent > DG01498  NMDA receptor antagonist > DG00796  Ketamine
Target-based classification of drugs > Ion channels > Ligand-gated ion channels > Glutamate (ionotropic), NMDA > GRIN (NMDAR)
Narcotics and psychotropics in Japan [br08308.html] > Narcotics by Cabinet Order Article 1 (163 substances)

[Comment]
Phencyclidine derivative
Same as: C07525
ATC code: N01AX03
Chemical structure group: DG00796
Product (DG00796): D00711<JP/US>

[Cross-references]
CAS: 6740-88-1
PubChem: 96024788
ChEBI: 6121
LigandBox: D08098
J-GLOBAL: J244.885H
